# ModE regulon

Organism: Burkholderia pseudomallei K96243
Source: RegPrecise 3
Regulator type: Transcription factor
Regulation mode: repressor (activator)
Size: 3 genes in 1 operons
Method: comparative genomics reconstruction; positions are relative to the first gene's start codon

Regulated operons:
Operon modA-modB-modC
  Site: CGTTATAACCTCGCGTATATTACG at -58 (score 5.7)
  modA (BPSS1786): Molybdate ABC transporter, substrate-binding protein
  modB (BPSS1787): Molybdate ABC transporter, permease protein
  modC (BPSS1788): Molybdate ABC transporter, ATP-binding protein

Biological process: Molybdenum homeostasis
Effector: Molybdate
Regulator family: ModE
Regulator locus tag: BPSS1789
Regulog: ModE - Burkholderia
